MNXR107428: L-5-carboxymethylhydantoin amidohydrolase

Reaction: H(+) + N-carbamoyl-L-aspartate = L-5-carboxymethylhydantoin + H2O
Mass and charge balanced.
EC numbers: 3.5.2.4 (carboxymethylhydantoinase)

The same reaction in each source database:
- KEGG R02284 (L-5-carboxymethylhydantoin amidohydrolase): L-5-Carboxymethylhydantoin + H2O <=> N-Carbamoyl-L-aspartate
- MetaCyc CARBOXYMETHYLHYDANTOINASE-RXN: H2O + L-5-carboxymethylhydantoin = H+ + N-carbamoyl-L-aspartate
- Rhea 12028: L-5-carboxymethylhydantoin + H2O = N-carbamoyl-L-aspartate + H(+)
- ModelSEED rxn01638 (L-5-Carboxymethylhydantoin amidohydrolase; L-5-carboxymethylhydantoin amidohydrolase; R02284; carboxymethylhydantoinase; hydantoin hydrolase): H2O + L-5-Carboxymethylhydantoin = H+ + N-Carbamoyl-L-aspartate
